CDK19 (cyclin-dependent kinase 19)
Signalling relations curated in SPIKE. Organism: Homo sapiens.

- Member of: CDKs (family)
- Interacts with: RB1CC1 (Y2H) [PMID 17145710]; MED7 (Y2H) [PMID 17145710]; MED17 (Y2H) [PMID 17145710]; MED23 (Y2H) [PMID 17145710]; MED27 (Y2H) [PMID 17145710]; MED26 (Y2H) [PMID 17145710]; MED19 (Y2H) [PMID 17145710]; MED12 (Y2H) [PMID 17145710]; MED21 (Y2H) [PMID 17145710]; MED14 (Y2H) [PMID 17145710]; MED11 (Y2H) [PMID 17145710]; MED1 (Y2H) [PMID 17145710]; MED30 (Y2H) [PMID 17145710]; MYCBPAP (IP) [PMID 17353931]; MED10 (Y2H) [PMID 17145710]; MED20 (Y2H) [PMID 17145710]; MED18 (Y2H) [PMID 17145710]; MED29 (Y2H) [PMID 17145710]; MED9 (Y2H) [PMID 17145710]; MED15 (Y2H) [PMID 17145710]; MED6 (Y2H) [PMID 17145710]; MED31 (Y2H) [PMID 17145710]; MED24 (Y2H) [PMID 17145710]; MED22 (Y2H) [PMID 17145710]; MED16 (Y2H) [PMID 17145710]
- Interacts with: MED13 (Y2H) [PMID 17145710]; CDK8 (Y2H) [PMID 17145710]; MED13L (Y2H) [PMID 17145710]; MED8 (Y2H) [PMID 17145710]; MED4 (Y2H) [PMID 17145710]